Pathway: L-leucine biosynthesis
Organism: Thermus thermophilus (strain ATCC BAA-163 / DSM 7039 / HB27)

Class: Amino-acid biosynthesis

Sub-pathway: L-leucine from 3-methyl-2-oxobutanoate
Step 2 of 4: 3-isopropylmalate dehydratase large subunit, gene leuC (TT_C0865), UniProt Q72JB3, EC 4.2.1.33
  (2R,3S)-3-isopropylmalate = (2S)-2-isopropylmalate [RHEA:32287]
  Cofactors: [4Fe-4S] cluster
  Function: Catalyzes the isomerization between 2-isopropylmalate and 3-isopropylmalate, via the formation of 2-isopropylmaleate.
  Evidence for the pathway: by sequence model
Step 2 of 4: 3-isopropylmalate dehydratase small subunit, gene leuD (TT_C0866), UniProt Q72JB2, EC 4.2.1.33
  (2R,3S)-3-isopropylmalate = (2S)-2-isopropylmalate [RHEA:32287]
  Function: Catalyzes the isomerization between 2-isopropylmalate and 3-isopropylmalate, via the formation of 2-isopropylmaleate.
  Evidence for the pathway: by sequence model
Step 3 of 4: 3-isopropylmalate dehydrogenase, gene leuB (TT_C0867), UniProt P61494, EC 1.1.1.85
  (2R,3S)-3-isopropylmalate + NAD(+) = 4-methyl-2-oxopentanoate + CO2 + NADH [RHEA:32271]
  Cofactors: Mg(2+), Mn(2+)
  Location: Cytoplasm
